Pathway figure: Comprehensive Network Analysis of Anther-Expressed Genes in Rice by the Combination of 33 Laser Microdissection and 143 Spatiotemporal Microarrays
Paper: Comprehensive Network Analysis of Anther-Expressed Genes in Rice by the Combination of 33 Laser Microdissection and 143 Spatiotemporal Microarrays. Koichiro Aya, et al. PLoS One. 2011;6(10):e26162. PMC3202526, F5
Text mining of the figure suggests these Homo sapiens genes: TF, HSD17B12

Caption: . The current model of the sporopollenin biosynthetic pathway.
